EC 1.2.3.4: oxalate oxidase (BRENDA) (part 1 of 4)
Reaction: oxalate + O2 + 2 H+ = 2 CO2 + H2O2
Class: Oxidoreductases > Acting on the aldehyde or oxo group of donors > With oxygen as acceptor
Synonyms: aero-oxalo dehydrogenase, Germin, Germin GF-2.8, Germin GF-3.8, germin-like oxidase, gl-OXO, GLP2, HvOxo1, oxalate oxidase, oxalate: O2 oxidoreductase, oxalate:oxygen oxidoreductase, oxalic acid oxidase, OXO, OXO-G, OXO1, OXO2, OXO3, OXO4, OxOx, TaOxo1, TaOxo2
KEGG pathways: Glyoxylate and dicarboxylate metabolism
MetaCyc pathways: oxalate degradation IV

Protein:
- Hordeum vulgare, Zea mays, Amaranthus spinosus, Gelatoporia subvermispora, Gelatoporia subvermispora FP-10572, Helianthus annuus, Beta vulgaris, Sorghum sp., Sorghum sp. CSH-5, Pseudomonas sp., Pseudomonas sp. OX-53, Tilletia controversa, Sorghum bicolor, Triticum aestivum, Bacillus subtilis, Abortiporus biennis, Costus pictus, Hordeum vulgare BH393, Rhododendron mucronatum, Oryza sativa, Brucella intermedia, Brucella intermedia CL6, Calotropis procera [Whittaker 2002, Vuletic 2000, Goyal 1999, Pundir 1999, Aguilar 1999, Requena 1998, Kotsira 1997, Maksoud 1996, Varalakshmi 1995, Pundir 1993, Satyapal 1993, Satyapal; Pundir 1993, Pundir 1989, Koyama 1988, Pundir 1984, Chiriboga 1966, Vaisey 1961, Tamas 2004, Singh 2002, Cassland 2004, Hu 2003, Caliskan 2004, Burrell 2007, Scarpellini 2008, Zou 2007]
- further papers [Welch 2007, Dong 2008, Cassland 2010, Graz 2009, Godara 2008, Sathishraj 2012, Winestrand 2011, Chauhan 2013, Moomaw 2013, Graz 2016, Moomaw 2014, Sakamoto 2015, Wei 2015, Li 2015, Zhang 2013, Kumar 2016, Freitas 2017, Kumar 2018, Goodwin 2017]
- ATCC 90466, oxalate oxidase allelic isoforms C and G; Gelatoporia subvermispora [Escutia 2005]
- banana; Musa acuminata [Pundir 1993]
- barley; Hordeum vulgare [Whittaker 2007, Chipps 2005, Tamas 2005]
- barley, var. Alpaca, freshly sliced barley radicles are less effective in oxalate degradation than rye radicles; Hordeum vulgare [Betsche 2005]
- commercial blend; Secale cereale [Betsche 2005]
- commercial blend, freshly sliced spelt radicles are less effective in oxalate degradation than rye radicles; Triticum spelta [Betsche 2005]
- common wheat; Triticum aestivum [Chen 2006]
- computer model of the reaction mechanism; Hordeum vulgare [Borowski 2005]
- cultivar Daichino-Minori; Triticum aestivum [Wakabayashi 2011]
- cultivar Xiangnuo 1; Oryza sativa [Zhang 2010]
- cultivars PI 255956, PI 535278 (Tars-046A) and cv. Wolven Pole, oxalate concentration in infected (infected with Sclerotinia sclerotiorum) stems of Wolven Pole is higher than in PI 255956 and PI535278. Inoculated stems of Wolven Pole have oxalate oxidase, the Sclerotinia sclerotorum resistent lines PI 255959 and PI 535278 not. Phaseolus coccineus is not as oxalat sensitiv as Phaseolus vulgaris. Infection of Phaseolus coccineus with Sclerotinia scerotorum increased the levels of oxalate, with the highest concentration in Woven Pole; Phaseolus coccineus [Chipps 2005]
- cvs. Huron (navy), Othello (pinto) and Newport (navy), Phaseolus vulgaris is more oxalate sensitive than Phaseolus coccineus, with Othello being the most sensitive, Huron the most tolerant, and Newport intermediate. Huron is more resistant to Sclerotinia sclerotiorum than the other two cultivars; Phaseolus vulgaris [Chipps 2005]
- hybrid, var CSH-14; Sorghum bicolor [Singh 2006]
- line CSH-14; Sorghum bicolor [Pundir 2008]
- maize, with maize radicle negligble oxalate degradation is observed; Zea mays [Betsche 2005]
- oat, with freshly sliced oat radicles little oxalate degradation is oberserved; Avena sativa [Betsche 2005]
- strain pallas, P-01, P-02; Hordeum vulgare [Zhou 1998]
- transgenic potato plantlets expressing the barley oxalate oxidase enzyme, show a relatively higher salinity tolerance than the non-transgenic genotypes in vitro, but in the glasshouse the results are less consistent; Hordeum vulgare [Turhan 2005]
- variant CSH-14; Sorghum bicolor [Bhambi 2007]
- variant KH-105; Sorghum bicolor [Kumar 2011]
- wheat, var.Zentos, freshly sliced wheat radicles are less effective in oxalate degradation than rye radicles; Triticum aestivum [Betsche 2005]
- A0A4P8DZS8; Abortiporus biennis [Graz 2020]
- O24004; Hordeum vulgare [Verma 2021]
- oxoX (Q5ZH56); Gelatoporia subvermispora [Burrell 2007, Moussatche 2011]
- P15290; Triticum aestivum [Pan 2007, Mao 2007, Wan 2009, Yang 2019]
- P45850; Hordeum vulgare [Burrell 2007]
- P45850 (barley); Hordeum vulgare [Opaleye 2006]

Reaction and mechanism:
- oxalate + O2 = 2 CO2 + H2O2 (The computer model supports the following reaction mechanism: The Oxo-Mn(2)-oxalate complex exists as a mixture of five-and six-coordinate species. The form with coordinatively unsaturated Mn(2) site reacts with dioxygen on the quartet potential energy surface. In this step, the proton from oxalate monoanion is transferred to dioxygen through the first-shell glutamate. The proton-transfer triggers the C-C bond cleavage, and the electron follows the proton. Simultaneously, the second electron, necessary to produce the peroxo species, is provided by manganese. This step, which is also rate-limiting, yields the first CO2 molecule and the reactive intermediate in which the formyl radical anion coordinates the high-spin Mn(3). The quartet to sextet spin transition, which involves a small apparent barrier, allows for the formyl radical -> Mn(3) electron transfer. This step leads to the product-active site complex, which upon protonation decays to H2O2, CO2, and the active site is then ready to begin the next catalytic cycle); Hordeum vulgare [Borowski 2005]

Natural substrates and products:
- model for signal transduction pathway for the regulation of the hypersensitive response is proposed in which oxalate oxidase plays a central role; Hordeum vulgare [Zhou 1998]
- the recombinant enzyme possesses less than 0.1% oxalate decarboxylase activity; Gelatoporia subvermispora [Moussatche 2011]
- oxalate + O2 + 2 H+ -> 2 CO2 + H2O2; Hordeum vulgare, Sorghum bicolor, Triticum aestivum [Tamas 2004, Singh 2002, Cassland 2004, Hu 2003, Caliskan 2004]
- oxalate + O2 + 2 H+ -> CO2 + 2 H2O2; Gelatoporia subvermispora [Moussatche 2011, Moomaw 2013]
- oxalate + O2 + H+ -> CO2 + H2O2; Hordeum vulgare, Sorghum bicolor, Hordeum vulgare BH393, Triticum aestivum, Oryza sativa, Gelatoporia subvermispora, Rhododendron mucronatum, Brucella intermedia, Brucella intermedia CL6 [Winestrand 2011, Kumar 2011, Chauhan 2013, Wakabayashi 2011, Zhang 2010, Moomaw 2014, Sakamoto 2015, Wei 2015, Li 2015, Zhang 2013, Kumar 2016]
- oxalate + O2 + H+ -> CO2 + H2O2 (partially purified enzyme shows highest activity with 0.8 mM oxalate); Costus pictus [Sathishraj 2012]
- oxalate + O2 + H+ -> CO2 + H2O2 (specific substrate); Abortiporus biennis [Graz 2016]
- oxalic acid + O2 + 2 H+ => 2 CO2 + H2O2 (role in plant signaling and defense); Hordeum vulgare [Whittaker 2002]
- oxalic acid + O2 + 2 H+ => 2 CO2 + H2O2 (role in the response of barley to the powdery mildew fungus); Hordeum vulgare [Zhou 1998]

Substrates and products:
- glycolate does not serve as a substrate; Hordeum vulgare [Opaleye 2006]
- no detectable activity against other related organic acids including citrate, glyoxylate, malonate, succinate, glutarate, malate, glycolate, acetate, lactate and formate; Oryza sativa [Li 2015]
- DL-malic acid + O2 -> ?; Pseudomonas sp., Pseudomonas sp. OX-53 [Koyama 1988]
- glyoxylic acid + O2 + 2 H+ -> CO2 + formaldehyde + H2O2; Pseudomonas sp., Pseudomonas sp. OX-53 [Koyama 1988]
- maleic acid + O2 -> ?; Pseudomonas sp., Pseudomonas sp. OX-53 [Koyama 1988]
- mesoxalate + O2 + 2 H+ -> CO2 + oxalate + H2O2; Gelatoporia subvermispora [Goodwin 2017]
- oxalate + O2 + 2 H+ -> 2 CO2 + 2 H2O2; Gelatoporia subvermispora [Goodwin 2017]
- oxalate + O2 + 2 H+ -> 2 CO2 + H2O2; Calotropis procera, Brucella intermedia, Brucella intermedia CL6 [Freitas 2017, Kumar 2018]
- oxalate + O2 + 2 H+ -> 2 CO2 + H2O2 (the substrate affinity and max. activity of oxalate oxidase from NaCl stressed seedlings was adversely affected); Sorghum bicolor [Singh 2006]
- oxalate + O2 + 2 H+ -> CO2 + 2 H2O2; Gelatoporia subvermispora [Moomaw 2013]
- oxalate + O2 + H+ -> CO2 + H2O2; Hordeum vulgare, Abortiporus biennis, Amaranthus spinosus, Triticum aestivum [Cassland 2010, Graz 2009, Godara 2008, Wan 2009]
- oxalic acid + O2 + 2 H+ -> 2 CO2 + H2O2; Bacillus subtilis, Hordeum vulgare, Gelatoporia subvermispora, Sorghum bicolor, Triticum aestivum [Burrell 2007, Pundir 2008, Pan 2007, Bhambi 2007, Scarpellini 2008, Mao 2007, Zou 2007, Welch 2007, Dong 2008]
- oxalic acid + O2 + 2 H+ => 2 CO2 + H2O2; Hordeum vulgare, Zea mays, Amaranthus spinosus, Gelatoporia subvermispora, Gelatoporia subvermispora FP-10572, Helianthus annuus, Beta vulgaris, Musa acuminata, Sorghum sp., Sorghum sp. CSH-5, Pseudomonas sp., Pseudomonas sp. OX-53, Tilletia controversa [Whittaker 2002, Vuletic 2000, Goyal 1999, Pundir 1999, Aguilar 1999, Requena 1998, Zhou 1998, Kotsira 1997, Maksoud 1996, Varalakshmi 1995, Pundir 1993, Satyapal 1993, Satyapal; Pundir 1993, Pundir 1989, Koyama 1988, Pundir 1984, Chiriboga 1966, Vaisey 1961]

Cofactors:
- FMN, FAD, NAD+, and riboflavin at 1 mM in the presence of nanoparticles have practically no effect on native and immobilized enzymes; Hordeum vulgare [Chauhan 2013]

Metals and ions:
- Na2SO4, EDTA-Na2, KCl, NaCl, K2CO3, Na2CO3, Na2HPO4 and NaH2PO4 have no significant effect on the enzyme activities; Oryza sativa [Li 2015]
- OXO gene expression is induced by Al3+; Hordeum vulgare [Tamas 2004]
- incubation of the apoenzyme with a 100fold molar excess of MgCl2, CoCl2, CuCl2, ZnCl2, NiCl2, FeCl2 or FeCl3, individually, does not influence enzymatic activity; Gelatoporia subvermispora [Moussatche 2011]
- the enzymatic activity is not influenced by K+, Na+, Zn2+, Fe3+, Mn2+, and Mg2+; Brucella intermedia [Kumar 2016]
- the enzyme is unaffected by 0.1 mM NaCl and Ca2+; Sorghum bicolor [Kumar 2011]
- the immobilized oxalate oxidase shows no increase in activity in the presence of 10 mM K+ or Na+; Sorghum bicolor [Pundir 2008]
- AlCl3 (the activity of oxalate oxidase and the production of H2O2 in the root border colls is higher in Al-treated root tips relative to those of the control plants); Hordeum vulgare [Tamas 2005]
- Ca2+ (stimulates activity); Brucella intermedia [Kumar 2016]
- Cu2+; Sorghum sp. [Satyapal 1993, Satyapal; Pundir 1993, Pundir 1989]
- Cu2+ (0.015 g per mol protein); Hordeum vulgare [Whittaker 2002]
- Cu2+ (0.04 atoms per monomer); Hordeum vulgare [Requena 1998]
- Cu2+ (14% increased activity at 10 mM Cu2+); Sorghum bicolor [Pundir 2008]
- Cu2+ (21% increase of activity at 1 mM); Hordeum vulgare [Chauhan 2013]
- Cu2+ (76% stimulation of activity at 0.5 mM Cu2+); Sorghum bicolor [Kumar 2011]
- Fe2+ (0.015 g per mol protein); Hordeum vulgare [Whittaker 2002]
- Fe2+ (0.09 atoms per subunit); Pseudomonas sp. [Koyama 1988]
- Fe2+ (0.87 atoms per monomer); Hordeum vulgare [Requena 1998]
- Fe2+ (10% increase of activity at 1 mM); Hordeum vulgare [Chauhan 2013]
- Fe2+ (stimulates activity); Brucella intermedia [Kumar 2016]
- Mg2+ (40% increased activity at 10 mM Mg2+); Sorghum bicolor [Pundir 2008]
- Mg2+ (Soluble and active protein obtained only when the enzyme is coexpressed with the chaperones DnaK and DnaJ (G isoform) and when a manganese salt is added to the growth medium (C and G isoform)); Gelatoporia subvermispora [Escutia 2005]
- Mn2+; Hordeum vulgare [Scarpellini 2008]
- Mn2+ (0.201 g per monomer, 6-coordination); Hordeum vulgare [Whittaker 2002]
- Mn2+ (0.41 atoms per monomer); Hordeum vulgare [Requena 1998]
- Mn2+ (1.12 atoms per subunit); Pseudomonas sp. [Koyama 1988]
- Mn2+ (37% increase of activity at 1 mM); Hordeum vulgare [Chauhan 2013]
- Mn2+ (40% increased activity at 10 mM Mn2+); Sorghum bicolor [Pundir 2008]
- Mn2+ (absolutely required); Brucella intermedia [Kumar 2018]
- Mn2+ (contains between 0.1 and 0.4 mole Mn per mole enzyme); Gelatoporia subvermispora [Moussatche 2011]
- Mn2+ (dependent on); Gelatoporia subvermispora, Rhododendron mucronatum [Moomaw 2014, Sakamoto 2015]
- Mn2+ (titration of periodate-oxidized oxalate oxidase with hydroxylamine completely eliminates the visible absorption, forming a homogeneous Mn2+ form of the enzyme. The fully reduced Mn2+ form lacks any detectable oxidase activity, reoxidation substantially restores the maximum activity.); Hordeum vulgare [Whittaker 2007]
- Mn2+ dependent on; Gelatoporia subvermispora [Moomaw 2013]
- Mn3+ (treatment of the periodate-oxidized enzyme with ascorbate results in a substantioal decrease in absorption, forming a complex that is spectroscopically identified as a Mn3+ species. Mn3+ form has a 5fold higher specific activity than native recombinant oxalate oxidase.); Hordeum vulgare [Whittaker 2007]
- Mn5+ (titration of oxalate oxidase with sodium periodate results in nearly stoichometric oxidation of the enzyme to an intensely colored yellow complex, whose complete spectroscopic characterization lead to assignment to a superoxidized Mn5+ complex. Treatment of Mn2+ S49A oxalate oxidase generates the same yellow species as the glycosylated wild type enzyme. Mass spectra of isolated and periodate-treated oxalate oxidase are virtually identical, demonstating that no protein oxidation occurred. Peroxidate oxidation increases the specific activity about 5fold.); Hordeum vulgare [Whittaker 2007]
- NaCl (specific activity of the wild type oxalate oxidase is lower in the presence of 1 M NH4Cl); Hordeum vulgare [Opaleye 2006]
- NaCl (the specific activity of oxalate oxidase is increased in seedlings grown in a NaCl containing medium compared to normal, which reveals the increased de novo synthesis of the enzyme to sustain oxalate egradation); Sorghum bicolor [Singh 2006]
- NH4Cl (specific activity of the wild type oxalate oxidase is lower in the presence of 1 M NaCl); Hordeum vulgare [Opaleye 2006]
- not activated by Mg2+, Co2+, Zn2+, Ni2+, and Fe2+; Gelatoporia subvermispora [Moomaw 2013]
- SDS (enzyme activity of the C isoform is lost in the presence of sodium dodecyl sulfate); Gelatoporia subvermispora [Escutia 2005]
- Zn2+ (0.36 atoms per subunit); Pseudomonas sp. [Koyama 1988]
- Zn2+ (0.36-0.62 g per mol protein); Hordeum vulgare [Whittaker 2002]

Activators (+):
- compared to free enzyme, MnO2 nanoparticles(NP)-bound enzyme shows improved activity (35% stimulation at 2.5 mg/ml) while ZnO NPs- and CuO NPs-bound enzymes have no substantial improvement; Hordeum vulgare [Chauhan 2013]
- the enzymatic activity is not influenced by D-glucose, urea, and lactate; Brucella intermedia [Kumar 2016]
- 8-hydroxyquinoline (0.4 mM concentration 400% activation); Hordeum vulgare [Chiriboga 1966]
- arsenite (5 mM concentration slight activation); Hordeum vulgare [Chiriboga 1966]
- Ca(CH3COO)2 (mM concentration 71% activation); Hordeum vulgare [Kotsira 1997]
- Cu(CH3COO)2 (0.1 mM concentration 20% activation); Hordeum vulgare [Kotsira 1997]
- Cu2+ (0.5 mM concentration 200% activation); Sorghum sp. [Satyapal 1993]
- Cu2+ (0.5 mM concentration 95% activation); Helianthus annuus [Maksoud 1996]
- Cu2+ (Cu2+ + 2-mercaptoethanol 0.5 mM 62% activation); Sorghum sp. [Satyapal; Pundir 1993]
- Cu2+ (Cu2+ + 8-hydroxyquinoline 0.5 mM 100% activation); Sorghum sp. [Satyapal 1993, Satyapal; Pundir 1993]
- Cu2+ (Cu2+ + FAD 0.5 mM 250% activation); Sorghum sp. [Satyapal; Pundir 1993]
- Cu2+ (Cu2+ + FMN 0.5 mM 280% activation); Sorghum sp. [Satyapal; Pundir 1993]
- Cu2+ (Cu2+ + L-cysteine 0.5 mM 46% activation); Sorghum sp. [Satyapal; Pundir 1993]
- Cu2+ (Cu2+ + alpha,alpha'-dipyridyl 0.5 mM 120% activation); Helianthus annuus [Maksoud 1996]
- Cu2+ (Cu2+ + diethyldithiocarbamate 0.5 mM 130% activation); Helianthus annuus [Maksoud 1996]
- Cu2+ (Cu2+ + diethyldithiocarbamate 0.5 mM 60% activation); Sorghum sp. [Satyapal 1993, Satyapal; Pundir 1993]
- Cu2O; Abortiporus biennis [Graz 2009]
- CuSO4 (0.5 mM concentration 200% activation); Sorghum sp. [Satyapal; Pundir 1993]
- cyanide (5 mM concentration slight activation); Hordeum vulgare [Chiriboga 1966]
- D-fructose 1,6-bisphosphate; Oryza sativa [Li 2015]
- D-fructose 6-phosphate; Oryza sativa [Li 2015]
- D-glucose 6-phosphate; Oryza sativa [Li 2015]
- diethyldithiocarbamate (35% increase of activity at 1 mM); Hordeum vulgare [Chauhan 2013]
- DW 1750000 (21% increase of activity at 1 mM); Hordeum vulgare [Chauhan 2013]
- FAD (0.001 mM concentration); Hordeum vulgare [Chiriboga 1966]
- FAD (0.1 mM concentration 66% activation); Pseudomonas sp. [Koyama 1988]
- FAD (0.5 mM concentration 31% activation); Sorghum sp. [Satyapal; Pundir 1993]
- FAD (55.5% stimulation of activity at 0.5 mM); Sorghum bicolor [Kumar 2011]
- FAD (55.5% stimulation of activity at 0.5 mM FAD); Sorghum bicolor [Kumar 2011]
- FAD (slight stimulatory effect, increased by addition of Cu2+); Helianthus annuus [Maksoud 1996]
- FeSO4 (0.5 mM concentration 42% activation); Sorghum sp. [Pundir 1984]
- FMN; Tilletia controversa [Vaisey 1961]
- FMN (0.001 mM concentration); Hordeum vulgare [Chiriboga 1966]
- FMN (0.1 mM concentration 88% activation); Pseudomonas sp. [Koyama 1988]
- FMN (0.5 mM concentration 57% activation); Sorghum sp. [Satyapal; Pundir 1993]
- FMN (45% stimulation of activity at 0.5 mM); Sorghum bicolor [Kumar 2011]
- FMN (slight stimulatory effect, increased by addition of Cu2+); Helianthus annuus [Maksoud 1996]
- Formamide (specific activity of the wild type oxalate oxidase is slightly higher when 1 M formamide is added); Hordeum vulgare [Opaleye 2006]
- glucose (physiological concentration, 20% activation free protein, 25% activation immobilized protein); Amaranthus spinosus [Pundir 1999]
- glycine (1 mM concentration, 10% activation free protein, 18% activation immobilized protein); Amaranthus spinosus [Pundir 1999]
- hippuric acid (1 mM concentration, 10% activation free protein, 8% activation immobilized protein); Amaranthus spinosus [Pundir 1999]
- hydroquinone (0.1 mM concentration 123% activation); Pseudomonas sp. [Koyama 1988]
- MnO2; Abortiporus biennis [Graz 2009]
- MnSO4 (0.1 mM concentration 75% activation); Pseudomonas sp. [Koyama 1988]
- NAD+ (16.6% stimulation of activity at 0.5 mM FAD); Sorghum bicolor [Kumar 2011]
- o-phenylenediamine (0.1 mM concentration 505% activation); Pseudomonas sp. [Koyama 1988]
- Pb(CH3COO)2 (1 mM concentration 157% activation); Hordeum vulgare [Kotsira 1997]
- phenylhydrazine (0.1 mM concentration 280% activation); Pseudomonas sp. [Koyama 1988]
- riboflavin; Tilletia controversa [Vaisey 1961]
- riboflavin (0.001 mM concentration); Hordeum vulgare [Chiriboga 1966]
- riboflavin (0.1 mM concentration 111% activation); Pseudomonas sp. [Koyama 1988]
- riboflavin (33.3% stimulation of activity at 0.5 mM); Sorghum bicolor [Kumar 2011]
- riboflavin (slight stimulatory effect, increased by addition of Cu2+); Helianthus annuus [Maksoud 1996]
- serine (1 mM concentration, 12% activation free protein, 10% activation immobilized protein); Amaranthus spinosus [Pundir 1999]
- Sodium periodate (the oxalate oxidase activity of the recombinant enzyme is 7fold increased by treatment with sodium periodate); Triticum aestivum [Pan 2007]
- Urea (physiological concentration, 8% activation free protein); Amaranthus spinosus [Pundir 1999]
- uric acid (1 mM concentration, 12% activation free protein, 8% activation immobilized protein); Amaranthus spinosus [Pundir 1999]
- ZnO; Abortiporus biennis [Graz 2009]

References:
[Whittaker 2002] Whittaker, M.M.; Whittaker, J.W. Characterization of recombinant barley oxalate oxidase expressed by Pichia pastoris (2002), J. Biol. Inorg. Chem., 7, 136-145.
[Vuletic 2000] Vuletic, M.; Sukalovic, V.H. Characterization of cell wall oxalate oxidase from maize roots (2000), Plant Sci., 157, 257-263.
[Goyal 1999] Goyal, L.; Thakur, M.; Pundir, C.S. Purification and properties of a membrane bound oxalate oxidase from Amaranthus leaves (1999), Plant Sci., 142, 21-28.
[Pundir 1999] Pundir, C.S.; Goyal, L.; Thakur, M.; Bhargava, A.K. Immobilization of Amaranthus leaf oxalate oxidase on alkylamine glass (1999), Indian J. Biochem. Biophys., 36, 449-452.
[Aguilar 1999] Aguilar, C.; Urzua, U.; Koenig, C.; Vicuna, R. Oxalate oxidase from Ceriporiopsis subvermispora: Biochemical and cytochemical studies (1999), Arch. Biochem. Biophys., 366, 275-282.
[Requena 1998] Requena, L.; Bornemann, S. Structure and function studies of oxalate oxidase (1998), Biochem. Soc. Trans., 26, S273.
[Zhou 1998] Zhou, F.; Zhang, Z.; Gregersen, P.L.; Mikkelsen, J.D.; De Neergaard, E.; Collinge, D.B.; Thordal-Christensen, H. Molecular characterization of the oxalate oxidase involved in the response of barley to the powdery mildew fungus (1998), Plant Physiol., 117, 33-41.
[Kotsira 1997] Kotsira, V.P.; Clonis, Y.D. Oxalate oxidase from barley roots: purification to homogeneity and study of some molecular, catalytic, and binding properties (1997), Arch. Biochem. Biophys., 340, 239-249.
[Maksoud 1996] Maksoud, S.A. Partial purification and properties of peroxisomal oxalate oxidase in Helianthus annuus L. callus cultures (1996), Acta Pharm. Turc., 38, 9-15.
[Varalakshmi 1995] Varalakshmi, P.; Lathika, K.M.; Raghavan, K.G.; Singh, B.B. Altered physicochemical characteristics of polyethylene glycol linked beet stem oxalate oxidase (1995), Biotechnol. Bioeng., 46, 254-257.
[Pundir 1993] Pundir, C.S.; Verma, U. Isolation, purification, immobilization of oxalate oxidase and its clinical applications (1993), Hindustan Antibiot. Bull., 35, 173-182.
[Satyapal 1993] Satyapal, S.K.S.; Pundir, C.S. An oxalate oxidase from grain sorghum leaf: use in determination of urinary oxalate (1993), Indian J. Clin. Biochem., 8, 63-67.
[Satyapal; Pundir 1993] Satyapal; Pundir, C.S. Purification and properties of an oxalate oxidase from leaves of grain sorghum hybrid CSH-5 (1993), Biochim. Biophys. Acta, 1161, 1-5.
[Pundir 1989] Pundir, C.S.; Kuchal, N.K. Detection of an oxalate oxidase in grain Sorghum roots (1989), Phytochemistry, 28, 2909-2912.
[Koyama 1988] Koyama, H. Purification and characterization of oxalate oxidase from Pseudomonas sp. OX-53 (1988), Agric. Biol. Chem., 52, 743-748.
[Pundir 1984] Pundir, C.S.; Nath, R. Occurence of an oxalate oxidase in Sorghum leaves (1984), Phytochemistry, 9, 1871-1874.
[Chiriboga 1966] Chiriboga, J. Purification and properties of oxalic acid oxidase (1966), Arch. Biochem. Biophys., 116, 516-523.
[Vaisey 1961] Vaisey, E.B.; Cheldelin, V.H.; Newburgh, R.W. Oxalate oxidation by an obligately parasitic fungus Tilletia contraversa (1961), Arch. Biochem. Biophys., 95, 66-69.
[Tamas 2004] Tamas, L.; Simonovicova, M.; Huttova, J.; Mistrik, I. Elevated oxalate oxidase activity is correlated with Al-induced plasma membrane injury and root growth inhibition in young barley roots (2004), Acta Physiol. Plant., 26, 85-93.
[Singh 2002] Singh, G.; Suman; Tanwar, D.N.; Pundir, C.S. Entrapment of sorghum root oxalate oxidase into polyvinyl alcohol membrane (2002), Indian J. Biochem. Biophys., 39, 397-400.
[Cassland 2004] Cassland, P.; Larsson, S.; Nilvebrant, N.O.; Jonsson, L.J. Heterologous expression of barley and wheat oxalate oxidase in an E. coli trxB gor double mutant (2004), J. Biotechnol., 109, 53-62.
[Hu 2003] Hu, X.; Bidney, D.L.; Yalpani, N.; Duvick, J.P.; Crasta, O.; Folkerts, O.; Lu, G. Overexpression of a gene encoding hydrogen peroxide-generating oxalate oxidase evokes defense responses in sunflower (2003), Plant Physiol., 133, 170-181.
[Caliskan 2004] Caliskan, M.; Turet, M.; Cuming, A.C. Formation of wheat (Triticum aestivum L.) embryogenic callus involves peroxide-generating germin-like oxalate oxidase (2004), Planta, 219, 132-140.
[Chen 2006] Chen, J.; Yue, R.; Xu, H.; Chen, X. Study on plant regeneration of wheat mature embryos under endosperm-supported culture (2006), Agric. Sci. China, 5, 572-578.
[Escutia 2005] Escutia, M.R.; Bowater, L.; Edwards, A.; Bottrill, A.R.; Burrell, M.R.; Polanco, R.; Vicuna, R.; Bornemann, S. Cloning and sequencing of two Ceriporiopsis subvermispora bicupin oxalate oxidase allelic isoforms: implications for the reaction specificity of oxalate oxidases and decarboxylases (2005), Appl. Environ. Microbiol., 71, 3608-3616.
[Betsche 2005] Betsche, T.; Fretzdorff, B. Biodegradation of oxalic acid from spinach using cereal radicles (2005), J. Agric. Food Chem., 53, 9751-9758.
[Opaleye 2006] Opaleye, O.; Rose, R.S.; Whittaker, M.M.; Woo, E.J.; Whittaker, J.W.; Pickersgill, R.W. Structural and spectroscopic studies shed light on the mechanism of oxalate oxidase (2006), J. Biol. Chem., 281, 6428-6433.
[Whittaker 2007] Whittaker, M.M.; Pan, H.Y.; Yukl, E.T.; Whittaker, J.W. Burst kinetics and redox transformations of the active site manganese ion in oxalate oxidase: Implications for the catalytic mechanism (2007), J. Biol. Chem., 282, 7011-7023.
[Borowski 2005] Borowski, T.; Bassan, A.; Richards, N.G.; Siegbahn, P.E. Catalytic Reaction Mechanism of Oxalate Oxidase (Germin). A Hybrid DFT Study (2005), J. Chem. Theory Comput., 1, 686-693.
[Singh 2006] Singh, S.; Mishra, S.N.; Pundir, C.S. Purification and properties of oxalate oxidase from NaCl stressed grain sorghum seedlings (2006), J. Plant Biochem. Biotechnol., 15, 55-57.
[Chipps 2005] Chipps, T.J.; Gilmore, B.; Myers, J.R.; Stotz, H.U. Relationship between oxalate, oxalate oxidase activity, oxalate sensitivity, and white mold susceptibility in Phaseolus coccineus (2005), Phytopathology, 95, 292-299.
[Tamas 2005] Tamas, L.; Budikova, S.; Huttova, J.; Mistrik, I.; Simonovicova, M.; Siroka, B. Aluminum-induced cell death of barley-root border cells is correlated with peroxidase- and oxalate oxidase-mediated hydrogen peroxide production (2005), Plant Cell Rep., 24, 189-194.
[Turhan 2005] Turhan, H. Salinity response of transgenic potato genotypes expressing the oxalate oxidase gene (2005), Turk. J. Agric. For., 29, 187-195.
[Burrell 2007] Burrell, M.R.; Just, V.J.; Bowater, L.; Fairhurst, S.A.; Requena, L.; Lawson, D.M.; Bornemann, S. Oxalate decarboxylase and oxalate oxidase activities can be interchanged with a specificity switch of up to 282,000 by mutating an active site lid (2007), Biochemistry, 46, 12327-12336.
[Pundir 2008] Pundir, C.S.; Chauhan, N.S.; Bhambi, M. Activation of polyvinyl chloride sheet surface for covalent immobilization of oxalate oxidase and its evaluation as inert support in urinary oxalate determination (2008), Anal. Biochem., 374, 272-277.
[Pan 2007] Pan, H.Y.; Whittaker, M.M.; Bouveret, R.; Berna, A.; Bernier, F.; Whittaker, J.W. Characterization of wheat germin (oxalate oxidase) expressed by Pichia pastoris (2007), Biochem. Biophys. Res. Commun., 356, 925-929.
[Bhambi 2007] Bhambi, M.; Pundir, C.S. Immobilization of grain-sorghum (Sorghum bicolor, var. CSH-14) leaf oxalate oxidase on to a modified mica chip and its application in the determination of urinary oxalate (2007), Biotechnol. Appl. Biochem., 47, 125-129.
[Scarpellini 2008] Scarpellini, M.; Gaetjens, J.; Martin, O.J.; Kampf, J.W.; Sherman, S.E.; Pecoraro, V.L. Modeling the resting state of oxalate oxidase and oxalate decarboxylase enzymes (2008), Inorg. Chem., 47, 3584-3593.
[Mao 2007] Mao, J.; Burt, A.J.; Ramputh, A.I.; Simmonds, J.; Cass, L.; Hubbard, K.; Miller, S.; Altosaar, I.; Arnason, J.T. Diverted secondary metabolism and improved resistance to European corn borer (Ostrinia nubilalis) in maize (Zea mays L.) transformed with wheat oxalate oxidase (2007), J. Agric. Food Chem., 55, 2582-2589.
[Zou 2007] Zou, Q.J.; Liu, S.Y.; Dong, X.Y.; Bi, Y.H.; Cao, Y.C.; Xu, Q.; Zhao, Y.D.; Chen, H. In vivo measurements of changes in pH triggered by oxalic acid in leaf tissue of transgenic oilseed rape (2007), Phytochem. Anal., 18, 341-346.
[Welch 2007] Welch, A.J.; Stipanovic, A.J.; Maynard, C.A.; Powell, W.A. The effects of oxalic acid on transgenic Castanea dentata callus tissue expressing oxalate oxidase (2007), Plant Sci., 172, 488-496.
[Dong 2008] Dong, X.; Ji, R.; Guo, X.; Foster, S.J.; Chen, H.; Dong, C.; Liu, Y.; Hu, Q.; Liu, S. Expressing a gene encoding wheat oxalate oxidase enhances resistance to Sclerotinia sclerotiorum in oilseed rape (Brassica napus) (2008), Planta, 228, 331-340.
[Cassland 2010] Cassland, P.; Sjoede, A.; Winestrand, S.; Joensson, L.J.; Nilvebrant, N.O. Evaluation of oxalate decarboxylase and oxalate oxidase for industrial applications (2010), Appl. Biochem. Biotechnol., 161, 255-263.
[Graz 2009] Graz, M.; Jarosz-Wilkolazka, A.; Pawlikowska-Pawlega, B. Abortiporus biennis tolerance to insoluble metal oxides: oxalate secretion, oxalate oxidase activity, and mycelial morphology (2009), Biometals, 22, 401-410.
[Godara 2008] Godara, S.; Pundir, C.S. Urinary & serum oxalate determination by oxalate oxidase immobilized on to affixed arylamine glass beads (2008), Indian J. Med. Res., 127, 370-376.
[Wan 2009] Wan, X.; Tan, J.; Lu, S.; Lin, C.; Hu, Y.; Guo, Z. Increased tolerance to oxidative stress in transgenic tobacco expressing a wheat oxalate oxidase gene via induction of antioxidant enzymes is mediated by H2O2 (2009), Physiol. Plant., 136, 30-44.
[Sathishraj 2012] Sathishraj, R.; Augustin, A. Oxalic acid and oxalate oxidase enzyme in Costus pictus D. Don (2012), Acta Physiol. Plant., 34, 657-667.
[Moussatche 2011] Moussatche, P.; Angerhofer, A.; Imaram, W.; Hoffer, E.; Uberto, K.; Brooks, C.; Bruce, C.; Sledge, D.; Richards, N.G.; Moomaw, E.W. Characterization of Ceriporiopsis subvermispora bicupin oxalate oxidase expressed in Pichia pastoris (2011), Arch. Biochem. Biophys., 509, 100-107.
[Winestrand 2011] Winestrand, S.; Larsson, S.; Cassland, P.; Nilvebrant, N.; J๖nsson, L. Effects of ionic substances in bleaching filtrates and of lignosulfonates on the activity of oxalate oxidase from barley (2011), Eng. Life Sci., 11, 245-252.
[Kumar 2011] Kumar, R.; Hooda, V.; Pundir, C.S. Purification and partial characterization of oxalate oxidase from leaves of forage Sorghum (Sorghum vulgare var. KH-105) seedlings (2011), Indian J. Biochem. Biophys., 48, 42-46.
[Chauhan 2013] Chauhan, N.; Hooda, V.; Pundir, C. In vitro effects of metal oxide nanoparticles on barley oxalate oxidase (2013), J. Nanopart. Res., 15, 1493.
[Wakabayashi 2011] Wakabayashi, K.; Soga, K.; Hoson, T. Cell wall oxalate oxidase modifies the ferulate metabolism in cell walls of wheat shoots (2011), J. Plant Physiol., 168, 1997-2000.
[Zhang 2010] Zhang, J.; Lai, Y.; Liu, E.; Peng, X. Function of oxalate oxidase (OxO) during coleoptile senescence in rice (Oryza sativa L.) (2010), Plant Physiol. Commun., 46, 1040-1044.
[Moomaw 2013] Moomaw, E.W.; Hoffer, E.; Moussatche, P.; Salerno, J.C.; Grant, M.; Immelman, B.; Uberto, R.; Ozarowski, A.; Angerhofer, A. Kinetic and spectroscopic studies of bicupin oxalate oxidase and putative active site mutants (2013), PLoS ONE, 8, e57933.
[Graz 2016] Graz, M.; Rachwal, K.; Zan, R.; Jarosz-Wilkolazka, A. Oxalic acid degradation by a novel fungal oxalate oxidase from Abortiporus biennis (2016), Acta Biochim. Pol., 63, 595-600.
[Moomaw 2014] Moomaw, E.W.; Uberto, R.; Tu, C. Membrane inlet mass spectrometry reveals that Ceriporiopsis subvermispora bicupin oxalate oxidase is inhibited by nitric oxide (2014), Biochem. Biophys. Res. Commun., 450, 750-754.
[Sakamoto 2015] Sakamoto, A.; Nishimura, T.; Miyaki, Y.; Watanabe, S.; Takagi, H.; Izumi, S.; Shimada, H. In vitro and in vivo evidence for oxalate oxidase activity of a germin-like protein from azalea (2015), Biochem. Biophys. Res. Commun., 458, 536-542.
[Wei 2015] Wei, F.; Hu, J.; Yang, Y.; Hao, Z.; Wu, R.; Tian, B.; Cao, G.; Zang, X. Transgenic Arabidopsis thaliana expressing a wheat oxalate oxidase exhibits hydrogen peroxide related defense response (2015), J. Integr. Agric., 14, 2565-2573.
[Li 2015] Li, X.C.; Liao, Y.Y.; Leung, D.W.; Wang, H.Y.; Chen, B.L.; Peng, X.X.; Liu, E.E. Divergent biochemical and enzymatic properties of oxalate oxidase isoforms encoded by four similar genes in rice (2015), Phytochemistry, 118, 216-223.
[Zhang 2013] Zhang, X.Y.; Nie, Z.H.; Wang, W.J.; Leung, D.W.; Xu, D.G.; Chen, B.L.; Chen, Z.; Zeng, L.X.; Liu, E.E. Relationship between disease resistance and rice oxalate oxidases in transgenic rice (2013), PLoS ONE, 8, e78348.
[Kumar 2016] Kumar, K.; Belur, P.D. New extracellular thermostable oxalate oxidase produced from endophytic Ochrobactrum intermedium CL6: Purification and biochemical characterization (2016), Prep. Biochem. Biotechnol., 46, 734-739.
[Freitas 2017] Freitas, C.D.T.; Freitas, D.C.; Cruz, W.T.; Porfirio, C.T.M.N.; Silva, M.Z.R.; Oliveira, J.S.; Carvalho, C.P.S.; Ramos, M.V. Identification and characterization of two germin-like proteins with oxalate oxidase activity from Calotropis procera latex (2017), Int. J. Biol. Macromol., 105, 1051-1061 .
[Graz 2020] Graz, M.; Jarosz-Wilkolazka, A.; Pawlikowska-Pawlega, B.; Janusz, G.; Kapral-Piotrowska, J.; Ruminowicz-Stefaniuk, M.; Skrzypek, T.; Zieba, E. Oxalate oxidase from Abortiporus biennis - protein localisation and gene sequence analysis (2020), Int. J. Biol. Macromol., 148, 1307-1315 .
[Kumar 2018] Kumar, K.; Belur, P. Production of oxalate oxidase from endophytic Ochrobactrum intermedium CL6 (2018), J. Pure Appl. Microbiol., 12, 2327-2336 .
[Goodwin 2017] Goodwin, J.; Rana, H.; Ndungu, J.; Chakrabarti, G.; Moomaw, E. Hydrogen peroxide inhibition of bicupin oxalate oxidase (2017), PLoS ONE, 12, e0177164 .
[Yang 2019] Yang, X.; Yang, J.; Wang, Y.; He, H.; Niu, L.; Guo, D.; Xing, G.; Zhao, Q.; Zhong, X.; Sui, L.; Li, Q.; Dong, Y. Enhanced resistance to sclerotinia stem rot in transgenic soybean that overexpresses a wheat oxalate oxidase (2019), Transgenic Res., 28, 103-114 .
[Verma 2021] Verma, R.; Kaur, J. Expression of barley oxalate oxidase confers resistance against Sclerotinia sclerotiorum in transgenic Brassica juncea cv Varuna (2021), Transgenic Res., 30, 143-154 .